DNA gyrase subunit A
KEGG ortholog K02469
Symbol: gyrA
EC: 5.6.2.2

Functional classification:
  KEGG Orthology (KO) > Brite Hierarchies > Protein families: genetic information processing > DNA replication proteins
  KEGG Orthology (KO) > Brite Hierarchies > Protein families: genetic information processing > DNA repair and recombination proteins
  Enzymes > 5. Isomerases > 5.6  Isomerases altering macromolecular conformation > 5.6.2  Enzymes altering nucleic acid conformation > 5.6.2.2  DNA topoisomerase (ATP-hydrolysing)
  DNA replication proteins > Prokaryotic type > DNA Topoisomerases
  DNA repair and recombination proteins > Prokaryotic type > DSBR (double strand breaks repair) > NHEJ (non-homologous end-joining) > SHIIR (short-homology-independent illegitimate recombination) > Facilitator

Genes in model organisms:
  Arabidopsis thaliana (thale cress): GYRA
  Escherichia coli K-12 MG1655: gyrA
  Bacillus subtilis subsp. subtilis 168: gyrA
  Oryza sativa japonica (Japanese rice): GYRA
  Mycobacterium tuberculosis H37Rv: gyrA
  Pseudomonas aeruginosa PAO1: gyrA
  Synechocystis sp. PCC 6803: gyrA

Cross-references:
  COG: COG0188
  GO: 0003918

References:
  Revel-Viravau V et al. Sequence analysis, purification, and study of inhibition by 4-quinolones of the DNA gyrase from Mycobacterium smegmatis. Antimicrob Agents Chemother 40:2054-61 (1996) PMID:8878580
  Nollmann M et al. Thirty years of Escherichia coli DNA gyrase: from in vivo function to single-molecule mechanism. Biochimie 89:490-9 (2007) doi:10.1016/j.biochi.2007.02.012
